RHEA:71879: 2'-deoxyguanosine + NAD(+) = N(2)-(ADP-D-ribosyl)-2'-deoxyguanosine + nicotinamide + H(+)

Left side:
- 2'-deoxyguanosine: CHEBI:17172; formula C10H13N5O4, charge 0; SMILES Nc1nc2c(ncn2[C@H]2C[C@H](O)[C@@H](CO)O2)c(=O)[nH]1
- NAD(+) [NAD(1−)]: CHEBI:57540; formula C21H26N7O14P2, charge -1; SMILES NC(=O)c1ccc[n+]([C@@H]2O[C@H](COP(=O)([O-])OP(=O)([O-])OC[C@H]3O[C@@H](n4cnc5c(N)ncnc54)[C@H](O)[C@@H]3O)[C@@H](O)[C@H]2O)c1
Right side:
- N(2)-(ADP-D-ribosyl)-2'-deoxyguanosine [N2-(ADP-D-ribosyl)-2'-deoxyguanosine(2−)]: CHEBI:142715; formula C25H32N10O17P2, charge -2; SMILES Nc1ncnc2c1ncn2[C@@H]1O[C@H](COP(=O)([O-])OP(=O)([O-])OC[C@H]2OC(Nc3nc4c(ncn4[C@H]4C[C@H](O)[C@@H](CO)O4)c(=O)[nH]3)[C@H](O)[C@@H]2O)[C@@H](O)[C@H]1O
- nicotinamide: CHEBI:17154; formula C6H6N2O, charge 0; SMILES NC(=O)c1cccnc1
- H(+) [hydron]: CHEBI:15378; formula H, charge 1; SMILES [H+]
Reaction SMILES (left to right): NC1=NC2=C(N=CN2[C@H]2C[C@H](O)[C@@H](CO)O2)C(=O)N1.NC(=O)C1=CC=C[N+]([C@@H]2O[C@H](COP(=O)([O-])OP(=O)([O-])OC[C@H]3O[C@@H](N4C=NC5=C4N=CN=C5N)[C@H](O)[C@@H]3O)[C@@H](O)[C@H]2O)=C1>>NC1=NC=NC2=C1N=CN2[C@@H]1O[C@H](COP(=O)([O-])OP(=O)([O-])OC[C@H]2OC(NC3=NC4=C(N=CN4[C@H]4C[C@H](O)[C@@H](CO)O4)C(=O)N3)[C@H](O)[C@@H]2O)[C@@H](O)[C@H]1O.NC(=O)C1=CC=CN=C1.[H+]
Status: approved, chemically balanced.

Enzymes curated in Swiss-Prot (1 proteins, 1 organisms):
- Streptomyces coelicolor (strain ATCC BAA-471 / A3(2) / M145): SCO5461, Guanine-specific ADP-ribosyl transferase (Q9L1E4; experimental; PMID:23212047)

Literature: PMID:23212047
